quebrachitol biosynthesis (MetaCyc pathway; reactions matched in BKMS-react)

- inositol 1-methyltransferase (EC 2.1.1.40): S-adenosyl-L-methionine + myo-inositol = S-adenosyl-L-homocysteine + 1D-1-O-methyl-myo-inositol
   note: formerly called "myo-Inositol 3-O-methyltransferase" on old nomenclature system of inositol numbering; natural substrates
   ids: KEGG R01188; MetaCyc MYO-INOSITOL-3-O-METHYLTRANSFERASE-RXN; SABIO-RK 1425; BRENDA BR43896
-  (EC 5.1.3): D-bornesitol = L-quebrachitol
   note: |FRAME: 1-METHYL-MYO-INOSITOL| epimerization to |FRAME: CPD-8056| is the hypothetical last step of |FRAME: PWY-8078| in |FRAME: TAX-151069|. The enzyme catalyzing this reaction has not been identified yet |CITS: [29281092]|.; natural substrates
   ids: MetaCyc RXN-20799
Gene names in square brackets are Swiss-Prot proteins with that EC number.